Fatty acid metabolism (dodecanoic acid in Acinetobacter baumannii ATCC 19606 = CIP 70.34 = JCM 6841
Subsystem of Curated model of A. baumannii ATCC 19606 (BioModels MODEL2406250008), a genome-scale metabolic model of Acinetobacter baumannii ATCC 19606 = CIP 70.34 = JCM 6841. It holds 1 reaction and 24 genes.

- Dodecanoic acid + 6 CoA + 5 FAD + 5 NAD+ + ATP => 6 Acetyl-CoA + 5 FADH2 + 5 NADH + AMP + Diphosphate in the cytoplasm. oxidation of dodecanoic acid (EC 6.2.1.3, 1.3.99.-, 1.3.99.3, 1.3.99.13, 4.2.1.17, 1.1.1.35, 2.3.1.16, 2.3.1.9, 1.3.99.7), encoded by PROKKA_00477 and (PROKKA_03590 or PROKKA_02492 or PROKKA_00821) and PROKKA_02218 and (PROKKA_03336 or PROKKA_00914) and (PROKKA_02348 or PROKKA_01590 or PROKKA_03335) and (PROKKA_00996 or PROKKA_00568 or PROKKA_03338 or PROKKA_03672 or PROKKA_03728 or PROKKA_03089 or PROKKA_01638 or PROKKA_02023 or PROKKA_03742 or PROKKA_03721 or PROKKA_03671 or PROKKA_00204 or PROKKA_00821 or PROKKA_00997) and PROKKA_00822.